Reaction: UDP-galactose:beta-N-acetyl-galactosamine-beta-1,3-galactosyltransferase
KEGG reaction R13391

Equation
UDP-D-galactose + G13350 <=> UDP + G13351

Pathways
Glycosylphosphatidylinositol (GPI)-anchor biosynthesis (map00563)
Metabolic pathways (map01100)

Enzymes
ganglioside galactosyltransferase (EC 2.4.1.62)

Orthologs
ganglioside galactosyltransferase (B3GALT4, K00715): human B3GALT4

References
Kinoshita T. Biosynthesis and biology of mammalian GPI-anchored proteins. Open Biol 10:190290 (2020) PMID:32156170
